HSPA4 (heat shock 70kDa protein 4)
Signalling relations curated in SPIKE. Organism: Homo sapiens.

Member of: HSP70 (family)
Upstream: ATM regulates (effect not stated) HSPA4 by phosphorylation [Matsuoka 2007, PMID 17525332]
Interacts with: CDC73 (IP) [PMID 16713569]; PRSS23 (IP) [PMID 16169070, 16713569]; YWHAZ [PMID 15161933]; HDAC3 (IP) [PMID 16713569]; DDIT4 (IP) [PMID 16713569]; TAB1 (Y2H) [PMID 14743216, 17145710]; TRAF2 (Y2H) [PMID 14743216, 17145710]; BAG5 [PMID 15603737]; NR3C2 (IP) [PMID 16713569]; MAP3K3 (Y2H) [PMID 14743216, 17145710]